UNKL (Homo sapiens): relations recorded in Comparative Toxicogenomics Database
This database curates links between chemicals and genes. Its gene-to-gene pairs are inferred by rule, often only because both genes are linked to the same chemical, so the cited papers may not show a direct effect.

UNKL has its expression controlled by ESR2 [PMID 20404318]; NOG [PMID 27188386].
UNKL is affected by 17beta-estradiol [PMID 20404318]; 2-palmitoylglycerol [PMID 37199045]; Arsenic [PMID 25304211, 31135185]; Delta(9)-tetrahydrocannabinol [PMID 29691375]; FR900359 [PMID 37730182]; S-(1,2-dichlorovinyl)-L-cysteine [PMID 35811015]; Silver [PMID 26014281]; acrylamide [PMID 32763439]; benzo[a]pyrene [PMID 19770486, 20106945, 21632981, 21715664, 22316170, 26238291 and 1 more]; benzo[a]pyrene diol epoxide I [PMID 19150397]; benzo[e]pyrene [PMID 30157460]; beta-naphthoflavone [PMID 32858204]; bisphenol A [PMID 31601247]; bortezomib [PMID 20977926]; butanal [PMID 26079696]; cadmium dichloride [PMID 25596134]; cidofovir anhydrous [PMID 25596134]; cisplatin [PMID 27392435]; clodronic acid [PMID 25596134]; cobalt dichloride [PMID 19376846]; copper(II) chloride [PMID 17211630]; copper(II) sulfate [PMID 19549813]; cyclosporin A [PMID 20106945, 25596134]; dicrotophos [PMID 28302478]; dioxygen [PMID 25596134].
UNKL is affected by dorsomorphin [PMID 27188386]; fulvestrant [PMID 31601247]; ifosfamide [PMID 25596134]; lead(0) [PMID 19921347]; lipopolysaccharide [PMID 35811015]; mercury dibromide [PMID 26272509, 27188386]; methapyrilene [PMID 30157460]; methylmercury chloride [PMID 23179753, 27188386, 28001369]; ozone [PMID 35430440]; p-chloromercuribenzoic acid [PMID 26272509, 27188386]; paracetamol [PMID 21420995, 22230336]; phenylmercury acetate [PMID 27188386]; sodium arsenite [PMID 25493608, 29301061]; sulforaphane [PMID 31838189]; trichostatin A [PMID 24935251]; valproic acid [PMID 23179753, 24935251, 25979313, 26272509, 27188386, 29154799].